Pathway figure: Role of miRNA-Regulated Cancer Stem Cells in the Pathogenesis of Human Malignancies.
Paper: Role of miRNA-Regulated Cancer Stem Cells in the Pathogenesis of Human Malignancies. Abdul Q. Khan, et al. Cells. 2019 Aug;8(8):840. PMC6721829, F3
Possible Homo sapiens genes, matched automatically to the figure's text: JAK2, CTNNB1, STAT3, MIR155, CCND1, BCL2, PTEN, MIR128-1, MIR1281

Caption: Mechanistic overview of miRNA-mediated regulation of the stemness of cancer stem cells via targeting signaling pathways: miRNAs can act as both suppressive and enhancer of stem cells features such as self-renewal, sphere formation, cancer relapse, migration, invasion, and chemo- and radiotherapy resistance. Via targeting the Wnt/β-catenin signaling pathway, many miRNAs regulate the stem cell features by targeting β-catenin. Upregulation of miR-19, miR-501-5p, and miR-744 stimulates the activation of β-catenin. Hence, it is translocated to the nucleus and stimulates gene expression. Conversely, upregulation of miR-708-5p and miR-142-3p inhibits β-catenin activation and prevents its accumulation in the cytoplasm. Another signaling pathway targeted by miRNAs is AKT/PI3K/PTEN. MiR-21, miR-221/222, and miR-106b-5p upregulation inhibit the function of PTEN. Furthermore, upregulation of miR-21 and miR-23a stimulate the activation of the AKT/PI3K pathway, whereas upregulation of miR-128 inhibits its activation. Upregulation of miR-106b is found to act on TGF-β through targeting Smad. Downregulation of miR-200c stimulates the activation of Notch pathways and, hence, enhances CSC features. Another important signaling pathway associated with CSC development is the JAK/STAT pathway. Upregulation of miR-196b-5p and miR-500a-3p and downregulation of miR-218 stimulate the activation of STAT3 molecule. Further, downregulation of miR-136 stimulates CSCs as a result of activating various proteins including NF-kB, survivin, cyclin D1, and Bcl2. In addition, upregulation of miR-155 activates NF-kB. Taken together, the stem cell features can be stimulated or suppressed by miRNA-regulated expression of signaling proteins.
